Pathway: Biofilm formation - Pseudomonas aeruginosa
KEGG reference pathway map02025
Class: Cellular Processes > Cellular community - prokaryotes

Surface colonization and subsequent biofilm formation and development provide numerous advantages to microorganisms. The main key actors relevant in the regulation of biofilm formation by Pseudomonas aeruginosa include cAMP/Vfr signaling, quorum sensing (QS) systems, Gac/Rsm pathway, and c-di-GMP signaling. cAMP/Vfr signaling regulates the transcription of hundreds of genes encoding diverse virulence factors, including the type 2 secretion system and type 3 secretion system and their associated toxins, type IV pili, and flagella. It is demonstrated that the accumulation of cAMP inhibits the attachment phase of biofilm formation. The QS systems are arranged hierarchically with the las system positively regulating both the rhl and PQS systems. These three QS systems are involved in the regulation of virulence factor production, biofilm maturation, and motility phenotypes. GacS/GacA two-component system is promoting the expression of two small regulatory RNAs, RsmY and RsmZ, which sequester the translational repressor RsmA. Titration of RsmA induces the production of sessile and biofilm determinants, whereas free RsmA leads to a planktonic and more virulent lifestyle. c-di-GMP is a ubiquitous bacterial second messenger. Synthesis and degradation of c-di-GMP is facilitated by diguanylate cyclases (DGC) and phosphodiesterases (PDE). High intracellular levels of c-di-GMP evoke the processes leading to the production of biofilm matrix, while a decrease in its level causes an increase in cell motility and transition into the planktonic forms of growth.

Interactions and regulation:
  Key: -> activation, -| inhibition, => induced expression, =| repressed expression, --- binding, -+- dissociation, ..> indirect effect, -/- lost interaction, ... state change.
  the complex of chpC + pilI + pilJ + chpA -> pilH; pilG (phosphorylation)
  pilG -> adenylate cyclase
  adenylate cyclase is linked to crp via 3',5'-Cyclic AMP
  crp => exsA; lasR
  crp =| flrA
  pilH -| adenylate cyclase
  sagS -> hptB (phosphorylation)
  hptB -> hsbR (phosphorylation)
  hsbR -| hsbA (phosphorylation)
  hsbA -| flgM
  flgM -| fliA
  fliA -> rsmY (indirect effect)
  rsmY -| csrA
  csrA =| ppkA group (ppkA, stp1, impM, impL, impJ, fha1, impA, impB, impC, hcp, impH, vasG); pslA group (pslA, algA, pslC, pslD, pslE, pslF, pslG, pslH, pslI, pslJ, pslK, pslL)
  csrA -| sadC; rhlR; lasR (indirect effect)
  rhlR => rhlA; rhlB; rfbF; lecA; lecB
  two-component system, sensor histidine kinase -> hptB (phosphorylation)
  ladS -> barA
  barA -> uvrY (phosphorylation)
  uvrY => rsmY; rsmZ
  rsmZ -| csrA
  the complex of wspA + wspB/wspD + wspE -> wspR; wspF (phosphorylation)
  wspF -| wspA
  retS -| barA
  3',5'-Cyclic diGMP -> pelD; alg44; fimX
  3',5'-Cyclic diGMP -| flrA
  3',5'-Cyclic diGMP is linked to fimW (relation type not given)
  flrA =| pslA group; pelA; pelB; pelC; pelD; pelE; pelF; pelG

Orthologs on the map:
  anthranilate synthase component I (trpE, K01657) [EC 4.1.3.27]: budding yeast TRP2; E. coli trpE
  anthranilate synthase component II (trpG, K01658) [EC 4.1.3.27]
  adenylate cyclase (K01768) [EC 4.6.1.1]: budding yeast CYR1
  negative regulator of flagellin synthesis FlgM (flgM, K02398): E. coli flgM
  RNA polymerase sigma factor FliA (fliA, whiG, K02405): E. coli fliA
  twitching motility two-component system response regulator PilG (pilG, K02657)
  twitching motility two-component system response regulator PilH (pilH, K02658)
  twitching motility protein PilI (pilI, K02659)
  twitching motility protein PilJ (pilJ, K02660)
  carbon storage regulator (csrA, K03563): E. coli csrA
  3',5'-cyclic-AMP phosphodiesterase (cpdA, K03651) [EC 3.1.4.53]: E. coli cpdA
  chemosensory pili system protein ChpA (sensor histidine kinase/response regulator) (chpA, K06596)
  chemosensory pili system protein ChpC (chpC, K06598)
  two-component system, NarL family, sensor histidine kinase BarA (barA, gacS, K07678) [EC 2.7.13.3]: E. coli barA
  two-component system, NarL family, invasion response regulator UvrY (uvrY, gacA, K07689): E. coli uvrY
  CRP/FNR family transcriptional regulator, cyclic AMP receptor protein (crp, K10914): E. coli crp
  sigma-54 dependent transcriptional regulator, flagellar regulatory protein (flrA, fleQ, K10941)
  two-component system, chemotaxis family, response regulator WspR (wspR, K11444) [EC 2.7.7.65]
  type VI secretion system protein ImpM (impM, K11890)
  type VI secretion system protein ImpL (impL, vasK, K11891)
  type VI secretion system protein ImpJ (impJ, vasE, K11893)
  type VI secretion system protein ImpH (impH, vasB, K11895)
  type VI secretion system protein ImpC (impC, K11900)
  type VI secretion system protein ImpB (impB, K11901)
  type VI secretion system protein ImpA (impA, K11902)
  type VI secretion system secreted protein Hcp (hcp, K11903)
  type VI secretion system protein VasG (vasG, clpV, K11907)
  serine/threonine-protein kinase PpkA (ppkA, K11912) [EC 2.7.11.1]
  type VI secretion system protein (fha1, K11913)
  serine/threonine protein phosphatase Stp1 (stp1, pppA, K11915) [EC 3.1.3.16]
  rhamnosyltransferase (rfbF, rhlC, K12990) [EC 2.4.1.-]
  acyl homoserine lactone synthase (lasI, K13060) [EC 2.3.1.184]
  acyl homoserine lactone synthase (rhlI, phzI, K13061) [EC 2.3.1.184]
  methyl-accepting chemotaxis protein WspA (wspA, K13487)
  chemotaxis-related protein WspB (wspB, K13488)
  chemotaxis-related protein WspD (wspD, K13489)
  two-component system, chemotaxis family, sensor histidine kinase and response regulator WspE (wspE, K13490)
  two-component system, chemotaxis family, response regulator WspF (wspF, K13491) [EC 3.1.1.61]
  mannose-1-phosphate guanylyltransferase / mannose-6-phosphate isomerase (algA, xanB, K16011) [EC 2.7.7.13, 5.3.1.8]
  2-heptyl-3-hydroxy-4(1H)-quinolone synthase (pqsH, K17940) [EC 1.14.13.182]
  anthranilate-CoA ligase (pqsA, K18000) [EC 6.2.1.32]
  2-heptyl-4(1H)-quinolone synthase subunit PqsB (pqsB, K18001) [EC 2.3.1.230]
  2-heptyl-4(1H)-quinolone synthase subunit PqsC (pqsC, K18002) [EC 2.3.1.230]
  anthraniloyl-CoA anthraniloyltransferase (pqsD, K18003) [EC 2.3.1.262]
  LuxR family transcriptional regulator, quorum-sensing system regulator RhlR (rhlR, phzR, K18099)
  rhamnosyltransferase subunit A (rhlA, K18100) [EC 2.4.1.-]
  rhamnosyltransferase subunit B (rhlB, K18101) [EC 2.4.1.-]
  LuxR family transcriptional regulator, quorum-sensing system regulator LasR (lasR, K18304)
  mannuronan synthase (alg44, K19291) [EC 2.4.1.33]
  LysR family transcriptional regulator, quorum-sensing system regulator MvfR (mvfR, pqsR, K19735)
  2-aminobenzoylacetyl-CoA thioesterase (pqsE, K20257) [EC 3.1.2.32]
  PA-I galactophilic lectin (lecA, K20258)
  PA-IIL fucose-binding lectin (lecB, K20259)
  AraC family transcriptional regulator, exoenzyme S synthesis regulatory protein ExsA (exsA, K20968)
  small regulatory RNA RsmY (rsmY, K20969)
  small regulatory RNA RsmZ (rsmZ, K20970)
  two-component system, sensor histidine kinase LadS (ladS, K20971)
  two-component system, sensor histidine kinase RetS (retS, K20972)
  two-component system, sensor histidine kinase SagS (sagS, K20973) [EC 2.7.13.3]
  two-component system, sensor histidine kinase (K20974) [EC 2.7.13.3]
  two-component system, sensor histidine kinase (K20975) [EC 2.7.13.3]
  histidine phosphotransfer protein HptB (hptB, K20976)
  two-component system, HptB-dependent secretion and biofilm response regulator (hsbR, K20977)
  HptB-dependent secretion and biofilm anti anti-sigma factor (hsbA, K20978)
  polysaccharide biosynthesis/export protein PslD (pslD, K20987)
  polysaccharide biosynthesis protein PslA (pslA, K20997)
  polysaccharide biosynthesis protein PslE (pslE, K20998)
  polysaccharide biosynthesis protein PslF (pslF, K20999)
  polysaccharide biosynthesis protein PslG (pslG, K21000)
  polysaccharide biosynthesis protein PslH (pslH, K21001)
  polysaccharide biosynthesis protein PslI (pslI, K21002)
  polysaccharide biosynthesis protein PslJ (pslJ, K21003)
  polysaccharide biosynthesis protein PslK (pslK, K21004)
  polysaccharide biosynthesis protein PslL (pslL, K21005)
  polysaccharide biosynthesis protein PelA (pelA, K21006)
  polysaccharide biosynthesis protein PelB (pelB, K21007)
  polysaccharide biosynthesis protein PelC (pelC, K21008)
  polysaccharide biosynthesis protein PelD (pelD, K21009)
  polysaccharide biosynthesis protein PelE (pelE, K21010)
  polysaccharide biosynthesis protein PelF (pelF, K21011)
  polysaccharide biosynthesis protein PelG (pelG, K21012)
  diguanylate cyclase (sadC, K21019) [EC 2.7.7.65]
  diguanylate cyclase (siaD, K21020) [EC 2.7.7.65]
  diguanylate cyclase (tpbB, K21021) [EC 2.7.7.65]: E. coli dgcN
  diguanylate cyclase (roeA, K21022) [EC 2.7.7.65]
  diguanylate cyclase (mucR, K21023) [EC 2.7.7.65]
  c-di-GMP phosphodiesterase (bifA, K21024) [EC 3.1.4.52]
  multidomain signaling protein FimX (fimX, K21025)
  cyclic-di-GMP-binding protein (fimW, K23127)
  polysaccharide biosynthesis protein PslC (pslC, K25205)

Compounds:
  GTP (C00044)
  3',5'-Cyclic AMP (C00575)
  N-Butyryl-L-homoserine lactone (C11837)
  2-Heptyl-3-hydroxy-quinolone (C11848)
  3',5'-Cyclic diGMP (C16463)
  5'-Phosphoguanylyl(3'->5')guanosine (C18076)
  2-Heptyl-4(1H)-quinolone (C20643)
  N-3-Oxo-dodecanoyl-L-homoserine lactone (C21201)

Related pathways:
  Quorum sensing (map02024)
  Flagellar assembly (map02040)
  Bacterial secretion system (map03070)

References:
  Coggan KA and Wolfgang MC. Global regulatory pathways and cross-talk control pseudomonas aeruginosa environmental lifestyle and virulence phenotype. Curr Issues Mol Biol 14:47-70 (2012)
  Rasamiravaka T et al. The formation of biofilms by Pseudomonas aeruginosa: a review of the natural and synthetic compounds interfering with control mechanisms. Biomed Res Int 2015:759348 (2015) doi:10.1155/2015/759348
  Valentini M and Filloux A. Biofilms and Cyclic di-GMP (c-di-GMP) Signaling: Lessons from Pseudomonas aeruginosa and Other Bacteria. J Biol Chem 291:12547-55 (2016) doi:10.1074/jbc.R115.711507
  Hengge R. Principles of c-di-GMP signalling in bacteria. Nat Rev Microbiol 7:263-73 (2009) doi:10.1038/nrmicro2109
  Liang ZX. The expanding roles of c-di-GMP in the biosynthesis of exopolysaccharides and secondary metabolites. Nat Prod Rep 32:663-83 (2015) doi:10.1039/c4np00086b
  Fulcher NB et al. The Pseudomonas aeruginosa Chp chemosensory system regulates intracellular cAMP levels by modulating adenylate cyclase activity. Mol Microbiol 76:889-904 (2010) doi:10.1111/j.1365-2958.2010.07135.x
  Marsden AE et al. Vfr Directly Activates exsA Transcription To Regulate Expression of the Pseudomonas aeruginosa Type III Secretion System. J Bacteriol 198:1442-50 (2016) doi:10.1128/JB.00049-16
  Brencic A and Lory S. Determination of the regulon and identification of novel mRNA targets of Pseudomonas aeruginosa RsmA. Mol Microbiol 72:612-32 (2009) doi:10.1111/j.1365-2958.2009.06670.x
  Hsu JL et al. Characterization of the histidine-containing phosphotransfer protein B-mediated multistep phosphorelay system in Pseudomonas aeruginosa PAO1. J Biol Chem 283:9933-44 (2008) doi:10.1074/jbc.M708836200
  Guvener ZT and Harwood CS. Subcellular location characteristics of the Pseudomonas aeruginosa GGDEF protein, WspR, indicate that it produces cyclic-di-GMP in response to growth on surfaces. Mol Microbiol 66:1459-73 (2007) doi:10.1111/j.1365-2958.2007.06008.x
  Irie Y et al. Pseudomonas aeruginosa biofilm matrix polysaccharide Psl is regulated transcriptionally by RpoS and post-transcriptionally by RsmA. Mol Microbiol 78:158-72 (2010) doi:10.1111/j.1365-2958.2010.07320.x
  PubMed ids linked to this entry: 18028314, 18256026, 19287449, 19426209, 20345659, 20735777, 22354680, 25666534, 25866808, 26929300, 27129226
